(-)-threo-Iso(homo)3-citrate
KEGG compound C16600
Also called: (-)-threo-1-Hydroxy-1,2,6-hexanetricarboxylic acid; 1-Hydroxyhexane-1,2,6-tricarboxylate; threo-(Homo)3-isocitrate

Properties
Formula: C9H14O7
Exact mass: 234.0740
Mol weight: 234.20

Reactions
(-)-threo-Iso(homo)3-citrate + NAD+ <=> 2-Oxosuberate + CO2 + NADH + H+ (R08215, EC 1.1.1.-)
(R)-(Homo)3-citrate <=> (-)-threo-Iso(homo)3-citrate (R10394, EC 4.2.1.114)
cis-(Homo)3-aconitate + H2O <=> (-)-threo-Iso(homo)3-citrate (R10396, EC 4.2.1.114)

Pathways
Methane metabolism (map00680)
Metabolic pathways (map01100)
Microbial metabolism in diverse environments (map01120)
2-Oxocarboxylic acid metabolism (map01210)
Biosynthesis of cofactors (map01240)

Modules
2-Oxocarboxylic acid chain extension, 2-oxoglutarate => 2-oxoadipate => 2-oxopimelate => 2-oxosuberate (M00608)

Cross-references
PubChem: 51090926
ChEBI: 80595
NIKKAJI: J2.804.054G
